# TRERF1 (transcriptional regulating factor 1)

Organism: Homo sapiens
Source: OmniPath curated transcription factor targets

Targets, with the resources that list them (8):
- CCR7 (C-C motif chemokine receptor 7): CollecTRI, DoRothEA, TRRUST; PMID 17006331
- CD40 (CD40 molecule): CollecTRI, DoRothEA, TRRUST; PMID 18652845
- CD80 (CD80 molecule): CollecTRI, DoRothEA, TRRUST; PMID 18652845
- CD86 (CD86 molecule): CollecTRI, DoRothEA, TRRUST; PMID 18652845
- CDKN2A (cyclin dependent kinase inhibitor 2A): CollecTRI, DoRothEA, HTRI, HTRIdb; PMID 19340300
- LILRB1 (leukocyte immunoglobulin like receptor B1): CollecTRI, DoRothEA, TRRUST; PMID 18652845
- LILRB2 (leukocyte immunoglobulin like receptor B2): CollecTRI, DoRothEA, TRRUST; PMID 18652845
- LILRB4 (leukocyte immunoglobulin like receptor B4): CollecTRI, DoRothEA, TRRUST; PMID 18652845
